RUNX1: pathway-derived functional interactions
Reactome functional interaction network. Organism: Homo sapiens.

- RUNX1 acts on [activation, same complex, shared input] HDAC1, PRMT6, SIN3A.
- RUNX1 inhibits (-) [inhibition, same complex, same reaction, shared input] CBFB.
- RUNX1 inhibits (-) [inhibition, same complex, shared input] ASH2L, DPY30, EP300, GATA1, KAT2B, KMT2A, KMT2B, KMT2C, KMT2D, RBBP5, SETD1A, WDR5, ZFPM1.
- RUNX1 inhibits (-) [inhibition] SLC22A4.
- RUNX1 inhibits and is inhibited by (-) [inhibition, same complex, shared input] PRMT1.
- RUNX1 is acted on by [activation] CCNH, CDK7, MNAT1.
- RUNX1 is acted on by [catalysis] HIPK2.
- RUNX1 is acted on by [expression control, same complex, shared input] SPI1.
- RUNX1 is acted on by [expression control] BATF, EBF1, ETS1, HLF, POU2F1, SP1, STAT1, STAT3.
- RUNX1 is functionally linked, without direction, to [activation, inhibition, same complex, shared input] FOXP3.
- RUNX1 is functionally linked, without direction, to [same complex, same reaction, shared input] CCND3, H3-3A, H3C1, H3C15, H4C1, NFATC2.
- RUNX1 is functionally linked, without direction, to [same complex, shared input] CDK6, CREBBP, ELF1, ELF2, FLI1, GATA2, GATA3, LDB1, LMO1, LMO2, MYB, PAX5, PML, PTPN11, SMAD3, SMAD4, SMARCA2, SMARCA4, SMARCB1, SMARCC1, SMARCC2, SRC, TAL1, TCF12, TCF3, YAP1.
- RUNX1 is functionally linked, without direction, to [same reaction] CEBPA, CREB1, LEF1, RUNX2.
- RUNX1 is inhibited by (-) [inhibition, same complex, shared input] ESR1.
- RUNX1 is inhibited by (-) [inhibition] ABL1.